Rpl10a (MGI:MGI:1343877)
Organism: Mus musculus
Type: Gene Ontology causal activity model

Other statements:
- Rpl10a (located in mitochondrion) [high throughput direct assay: PMID 18614015]